Curated chemical-gene interactions, Comparative Toxicogenomics Database
Organism: Canis lupus familiaris

Effects on cell and tissue processes:
- the compound results in increased regulation of heart rate, in Heart (PMID 6104851)

Compound: bitolterol (MeSH C011685)
